TMEM132A regulation of Wnt signaling pathway within signal sending cells
TMEM132A, a Novel Wnt Signaling Pathway Regulator Through Wntless (WLS) Interaction. Binbin Li, et al. Front Cell Dev Biol. 2020;8:599890. PMC7726220, F7

Schematic model of TMEM132A regulation of Wnt signaling pathway within signal sending cells. The TMEM132A homodimer (or oligomer) interacts with the Wnt ligand trafficking protein WLS to increase WNT binding and WNT stabilization, and to enhance WNT secretion and Wnt signaling pathway activation. In the absence of TMEM132A, Wnt ligand becomes unstable, and WLS–Wnt ligand interaction is weakened, leading to repressed Wnt signaling pathway.
